MNXR160306: Phospho-N-acetylmuramoyl-pentapeptide-transferase

Reaction: UDP-N-acetyl-alpha-D-muramoyl-L-alanyl-gamma-D-glutamyl-L-lysyl-D-alanyl-D-alanine (MNXM1094341) + Undecaprenyl phosphate (MNXM733031) = Undecaprenyl-diphospho-N-acetylmuramoyl-L-alanyl-gamma-D-glutamyl-L-lysyl- D-alanyl-D-alanine (MNXM1094426) + UMP (MNXM1104823)
Not balanced or not checked.

The same reaction in each source database:
- BiGG PAPT (Phospho-N-acetylmuramoyl-pentapeptide-transferase): UMP C9H11N2O9P + Undecaprenyl-diphospho-N-acetylmuramoyl-L-alanyl-gamma-D-glutamyl-L-lysyl- D-alanyl-D-alanine = Undecaprenyl phosphate + UDP-N-acetyl-alpha-D-muramoyl-L-alanyl-gamma-D-glutamyl-L-lysyl-D-alanyl-D-alanine
